# (2S,3S)-3-Hydroxy-2-methylbutanoyl-CoA
KEGG compound C04405
Also called: (S)-3-Hydroxy-2-methylbutyryl-CoA

## Properties
Formula: C26H44N7O18P3S
Exact mass: 867.1676
Mol weight: 867.65

## Reactions
(2S,3S)-3-Hydroxy-2-methylbutanoyl-CoA + NAD+ <=> 2-Methylacetoacetyl-CoA + NADH + H+ (R04203, EC 1.1.1.178, 1.1.1.35)
(2S,3S)-3-Hydroxy-2-methylbutanoyl-CoA <=> 2-Methylbut-2-enoyl-CoA + H2O (R04204, EC 4.2.1.17)

## Pathways
Valine, leucine and isoleucine degradation (map00280)
Metabolic pathways (map01100)
Biosynthesis of secondary metabolites (map01110)

## Classification
Lipids > FA  Fatty acyls > FA07 Fatty esters > FA0705 Fatty acyl CoAs

## Cross-references
PubChem: 7041
LIPIDMAPS: LMFA07050109
PDB-CCD: T1G[PDBj]
NIKKAJI: J2.750.522H
